One subsystem of Ankrah2021 - Genome scale metabolic model of Drosophila gut microbe Acetobacter fabarum (BioModels MODEL2002040002), a genome-scale metabolic model of Acetobacter fabarum: 6 reactions and 7 genes.

reaction | equation | compartment | EC | gene rule | PMID
Aspartate carbamoyltransferase | L-Aspartate + Carbamoyl phosphate → N-Carbamoyl-L-aspartate + H+ + Phosphate | cytoplasm | 2.1.3.2 | HK20_10260 | -
Dihydroorotase | N-Carbamoyl-L-aspartate + H+ ⇌ (S)-Dihydroorotate + H2O | cytoplasm | 3.5.2.3 | HK20_05500 or HK20_10255 | -
Dihydoorotic acid dehydrogenase (quinone8) | (S)-Dihydroorotate + Ubiquinone-8 → Orotate + Ubiquinol-8 | cytoplasm | 1.3.98.1 | HK20_03470 | -
Orotate phosphoribosyltransferase | Orotate + 5-Phospho-alpha-D-ribose 1-diphosphate → Orotidine 5-phosphate + Diphosphate | cytoplasm | 2.4.2.10 | HK20_00760 or HK20_02135 | -
Orotidine-5'-phosphate decarboxylase | H+ + Orotidine 5-phosphate → CO2 + UMP | cytoplasm | 4.1.1.23 | HK20_00110 | -
Dihydroorotic acid (menaquinone-8) | (S)-Dihydroorotate + Menaquinone 8 → Menaquinol 8 + Orotate | cytoplasm | 1.3.98.1 | HK20_03470 | -

Genes: HK20_10260, HK20_05500, HK20_10255, HK20_03470, HK20_00760, HK20_02135, HK20_00110

Subsystem: Pyrimidine metabolism (UMP biosynthesis)